# Guanylurea + H2O <=> Guanidine + Carbamate
KEGG reaction R13627

Equation
Guanylurea + H2O <=> Guanidine + Carbamate

Enzymes
- guanylurea hydrolase (EC 3.5.1.139)

Orthologs
- guanylurea hydrolase (guuH, K28690)

Comment
- the first step of two-step reaction (see R13625, R13627+R07316)
